Relations of Homo sapiens KCNK6 in Comparative Toxicogenomics Database, through Pathway Commons
This database curates links between chemicals and genes. Its gene-to-gene pairs are inferred by rule, often only because both genes are linked to the same chemical, so the cited papers may not show a direct effect.

KCNK6 has its expression controlled by ESR2 [PMID 20404318]; NOG [PMID 27188386]; TGFB1 [PMID 30165855].
KCNK6 is affected by 17beta-estradiol [PMID 20404318, 30165855, 31614463]; Arsenic Trioxide [PMID 22521957]; Bisphenol B [PMID 32387340]; Delta(9)-tetrahydrocannabinol [PMID 29691375]; N(alpha)-methyl-L-tryptophan [PMID 31054353]; N-methyl-4-phenylpyridinium [PMID 24810058]; aristolochic acid A [PMID 33212167]; benzo[a]pyrene [PMID 27901495, 32234424]; bis(2-ethylhexyl) phthalate [PMID 31163220]; bisphenol A [PMID 25181051, 32387340]; cosmetic [PMID 33325755]; cyclosporin A [PMID 27989131]; dorsomorphin [PMID 27188386]; doxorubicin [PMID 29803840]; entinostat [PMID 26272509, 27188386]; flame retardant [PMID 33325755]; lithium chloride [PMID 23527032]; nickel atom [PMID 24768652, 25583101]; perfluorooctanoic acid [PMID 33325755]; phytoestrogen [PMID 33325755]; picene [PMID 32251684]; plasticiser [PMID 33325755]; progesterone [PMID 20864642]; propanal [PMID 26079696]; trichostatin A [PMID 24935251].
KCNK6 is affected by triclosan [PMID 30510588]; valproic acid [PMID 23179753, 24935251, 25979313, 26272509, 27188386, 28001369 and 1 more].